two-component system, NtrC family, response regulator GlrR
KEGG ortholog K07715
Symbol: glrR, qseF

[Pathways]
  Two-component system (map02020)
  Quorum sensing (map02024)

[Functional classification]
  KEGG Orthology (KO) > Brite Hierarchies > Protein families: signaling and cellular processes > Two-component system
  Two-component system > NtrC family > GlrK-GlrR (amino sugar metabolism)

[Genes in model organisms]
  Escherichia coli K-12 MG1655: glrR

[Cross-references]
  COG: COG2204
  GO: 0000156

[References]
  Reading NC et al. A novel two-component signaling system that activates transcription of an enterohemorrhagic Escherichia coli effector involved in remodeling of host actin. J Bacteriol 189:2468-76 (2007) doi:10.1128/JB.01848-06
  Psakis G et al. Signaling kinetics of cyanobacterial phytochrome Cph1, a light regulated histidine kinase. Biochemistry 50:6178-88 (2011) doi:10.1021/bi200612d
